brucine
Homo sapiens, Comparative Toxicogenomics Database, MeSH C083806

Brucine results in decreased expression of mRNA:
- CTSD, FN1, LOX, MMP2 (PMID 23933019)

Brucine binds to protein:
- CHRM2, CHRM3 (PMID 15647330)
- CHRM4 (PMID 16709648)

Brucine results in decreased expression of protein:
- BCL2 (PMID 16443926)
- PTGS2 (PMID 16442763)

Brucine results in increased activity of protein:
- CASP3 (PMID 17449162)
- CASP9 (PMID 21684292)

Brucine results in increased expression of protein:
- BAX (PMID 16443926)

Brucine results in decreased secretion of protein:
- TNF (PMID 21684292)

Interactions in context:
- [brucine results in increased activity of CASP9 protein] which results in increased activity of CASP3 protein (PMID 16443926)
- brucine results in increased expression of and results in increased activity of CASP3 protein (PMID 16442763)
- Cyclosporine inhibits the reaction [[brucine results in increased activity of CASP9 protein] which results in increased activity of CASP3 protein] (PMID 16443926)
- brucine results in increased activity of and results in increased cleavage of CASP9 protein (PMID 16443926)
- Cyclosporine inhibits the reaction [brucine results in increased activity of and results in increased cleavage of CASP9 protein] (PMID 16443926)
- brucine affects the reaction [muscarinic toxin 7 binds to CHRM1 protein] (PMID 16439611)
- brucine affects the reaction [Pirenzepine analog binds to CHRM1 protein] (PMID 15294002)
- brucine analog affects the reaction [Acetylcholine binds to CHRM1 protein] (PMID 10069518)
- brucine analog affects the reaction [N-Methylscopolamine binds to CHRM1 protein] (PMID 10069518)
- brucine promotes the reaction [(4-(m-Chlorophenylcarbamoyloxy)-2-butynyl)trimethylammonium Chloride binds to CHRM1 protein] (PMID 9224827)
- brucine promotes the reaction [5-methylfurtrethonium binds to CHRM1 protein] (PMID 9224827)
- brucine promotes the reaction [Acetylcholine binds to CHRM1 protein] (PMID 9224827, 9495826)
- brucine promotes the reaction [Acetylcholine results in increased activity of CHRM1 protein] (PMID 10101037)
- brucine promotes the reaction [Bethanechol binds to CHRM1 protein] (PMID 9224827)
- brucine promotes the reaction [Carbachol binds to CHRM1 protein] (PMID 9224827)
- brucine promotes the reaction [furtrethonium binds to CHRM1 protein] (PMID 9224827)
- brucine promotes the reaction [oxotremorine M binds to CHRM1 protein] (PMID 9224827)
- brucine promotes the reaction [Pilocarpine binds to CHRM1 protein] (PMID 9224827)
- Quinuclidinyl Benzilate inhibits the reaction [brucine promotes the reaction [Acetylcholine results in increased activity of CHRM1 protein]] (PMID 10101037)
- brucine analog affects the reaction [Acetylcholine binds to CHRM2 protein] (PMID 10069518)
- brucine analog affects the reaction [N-Methylscopolamine binds to CHRM2 protein] (PMID 10069518)
- brucine promotes the reaction [N-Methylscopolamine binds to CHRM2 protein] (PMID 9495826)
- brucine analog affects the reaction [Acetylcholine binds to CHRM3 protein] (PMID 10069518)
- brucine analog affects the reaction [N-Methylscopolamine binds to CHRM3 protein] (PMID 10069518)
- brucine binds to and results in increased activity of CHRM3 protein mutant form (PMID 20466821)
- brucine promotes the reaction [(4-(m-Chlorophenylcarbamoyloxy)-2-butynyl)trimethylammonium Chloride binds to CHRM3 protein] (PMID 9224827)
- brucine promotes the reaction [5-methylfurtrethonium binds to CHRM3 protein] (PMID 9224827)
- brucine promotes the reaction [Acetylcholine binds to CHRM3 protein] (PMID 9224827)
- brucine promotes the reaction [Arecoline binds to CHRM3 protein] (PMID 9224827)
- brucine promotes the reaction [Bethanechol binds to CHRM3 protein] (PMID 9224827)
- brucine promotes the reaction [Carbachol binds to CHRM3 protein] (PMID 9224827)
- brucine promotes the reaction [Carbachol results in increased activity of CHRM3 protein mutant form] (PMID 20466821)
- brucine promotes the reaction [furtrethonium binds to CHRM3 protein] (PMID 9224827)
- brucine promotes the reaction [oxotremorine M binds to CHRM3 protein] (PMID 9224827)
- brucine promotes the reaction [Pilocarpine binds to CHRM3 protein] (PMID 9224827)
- brucine analog affects the reaction [Acetylcholine binds to CHRM4 protein] (PMID 10069518)
- brucine analog affects the reaction [N-Methylscopolamine binds to CHRM4 protein] (PMID 10069518)
- brucine promotes the reaction [(4-(m-Chlorophenylcarbamoyloxy)-2-butynyl)trimethylammonium Chloride binds to CHRM4 protein] (PMID 9224827)
- brucine promotes the reaction [5-methylfurtrethonium binds to CHRM4 protein] (PMID 9224827)
- brucine promotes the reaction [Bethanechol binds to CHRM4 protein] (PMID 9224827)
- brucine promotes the reaction [Carbachol binds to CHRM4 protein] (PMID 9224827)
- brucine promotes the reaction [furtrethonium binds to CHRM4 protein] (PMID 9224827)
- brucine promotes the reaction [oxotremorine M binds to CHRM4 protein] (PMID 9224827)
- brucine promotes the reaction [Pilocarpine binds to CHRM4 protein] (PMID 9224827)
- WIN 62577 inhibits the reaction [brucine binds to CHRM4 protein] (PMID 16709648)
- brucine analog binds to and results in decreased activity of GLRA1 protein (PMID 16687139)
- brucine binds to and results in decreased activity of GLRA1 protein (PMID 15081878, 16687139)

Effects on cell and tissue processes:
- brucine affects negative regulation of cell migration, in Hep G2 Cells (PMID 23933019)
- brucine affects negative regulation of cell migration, in Liver, Tumor Cells, Cultured (PMID 23933019)
- brucine affects negative regulation of cellular response to hypoxia, in Hep G2 Cells (PMID 23933019)
